Complex: MalT transcriptional activator complex
Organism: Escherichia coli K-12
Complex Portal accession: CPX-8283
Assembly: Homodimer

Signal transduction ATPase which transcriptionally activates the maltose system responsible for the uptake and metabolism of maltodextrins. Maltotriose binding drives oligomerization and together these stabilize the C-terminal domains of MALT, allowing cooperative binding of MalT to promoter region of its target genes, via a short DNA motif, the MalT box (5'-GGA[TG]GA-3') and enable RNA polymerase recruitment for subsequent transcription initiation. Oligomerization requires ATP binding but the ATPase activity of the protein does not appear to be required for activity.

Properties: MALT contains eight copies of a two-helix bundle motif arranged in a novel, right-handed superhelix fold with closed walls. The superhelix forms a large hydrophobic protein-protein interaction interface that mediates dimerization, with an N-terminal helix laid into the superhelix groove of the partner monomer. Interactions between these dimers through additional contact surfaces results in formation of oligomers.

Gene Ontology: DNA-binding transcription factor activity (GO:0003700); transcription regulator complex (GO:0005667); maltose metabolic process (GO:0000023); positive regulation of carbohydrate metabolic process (GO:0045913)

Components:
1. ATP(4-) (CHEBI:30616), 2 copies
2. malT (HTH-type transcriptional regulator MalT, UniProt P06993), 2 copies

Ligands: Maltotriose (CHEBI:61993 )
PDB structures: 1hz4
Evidence: physical interaction evidence used in manual assertion (ECO:0000353); intact:EBI-6412175
References: PMID 11709169, PMID 37582800